An enzyme

Name of this enzyme: Transferred to 1.5.1.20
EC 1.1.99.15
Class: Oxidoreductases > Acting on the CH-OH group of donors > With unknown physiological acceptors

Comment
- Transferred entry: 5,10-methylenetetrahydrofolate reductase (FADH2). Now EC 1.5.1.20, methylenetetrahydrofolate reductase [NAD(P)H]

History
- EC 1.1.99.15 created 1978, deleted 1980
